A compound

Properties
  Formula: C12H26N4O3
  Exact mass: 274.2005
  Mol weight: 274.36

Reactions
  L-Lysine + (2R,3R)-3-Methylornithine + ATP <=> this compound + Products of ATP breakdown (R10011, EC 6.3.2.59, 6.3.2.-)
  this compound + NAD+ + H2O <=> (2R,3R)-3-Methylglutamyl-5-semialdehyde-N6-lysine + Ammonia + NADH + H+ (R10012, EC 1.4.1.-)

Pathways
  Lysine biosynthesis (map00300)
  Metabolic pathways (map01100)
  Microbial metabolism in diverse environments (map01120)

The compound described above: (2R,3R)-3-Methylornithinyl-N6-lysine
KEGG compound C20278
Also called: N6-[(3R)-3-Methyl-D-ornithinyl]-L-lysine

Cross-references
  PubChem: 163312018
